High-throughput cluster 27
Organism: Saccharomyces cerevisiae S288C
Source: YHTP2008, clusters from affinity purification and mass spectrometry

Subunits:
- DED1
- FUN12
- GCD11
- HCR1
- NIP1
- PRT1
- RLI1
- RPG1
- RPS11A
- RPS4A
- RPS7A
- RPS8A
- RPS8B
- SUI1
- TIF34
- TIF35
- TIF5

Related known complex: eIF3; eIF5; eIF2; cytoplasmic ribosomal small subunit